IVNS1ABP: innate immunity interactions
Curated in InnateDB. Organism: Homo sapiens.

EGR1 interacts with IVNS1ABP (physical association; IVNS1ABP dna). chromatin immunoprecipitation assay, prostate cancer cell line, PMID 19032775
PRDM1 interacts with IVNS1ABP (physical association; IVNS1ABP dna). chromatin immunoprecipitation assay, B cell, plasmacytoma cell line, PMID 20421211; electrophoretic mobility supershift assay, fibroblast, kidney, PMID 20421211